# 2'-Hydroxychalcone
KEGG compound C09321

Properties:
* Formula: C15H12O2
* Exact mass: 224.0837
* Mol weight: 224.25

Reactions:
* Flavanone <=> 2'-Hydroxychalcone (R02898, EC 5.5.1.6)

Classification:
* Lipids > PK  Polyketides > PK12 Flavonoids > PK1212 Chalcones and dihydrochalcones

Comment:
* Generic compound in reaction hierarchy

Cross-references:
* PubChem: 11512
* ChEBI: 27916
* NIKKAJI: J133.569C
